AUA1 (SGD:S000001955)
GO-CAM causal activity model. Organism: Saccharomyces cerevisiae S288C.

Annotated activities:
- AUA1 acts in amino acid transport [mutant phenotype: PMID 8497191]
- AUA1 has no recorded molecular function [no data found: GO_REF:0000015]
Other statements:
- AUA1 has no recorded location [no data found: GO_REF:0000015]